# N-acetyl-L-aspartate amidohydrolase
KEGG reaction R00488

Equation:
N-Acetyl-L-aspartate + H2O <=> Acetate + L-Aspartate

Compounds:
H2O (C00001, H2O)
Acetate (C00033, C2H4O2)
L-Aspartate (C00049, C4H7NO4)
N-Acetyl-L-aspartate (C01042, C6H9NO5)

Substrate-product pairs:
L-Aspartate / N-Acetyl-L-aspartate (RC00064)
Acetate / N-Acetyl-L-aspartate (RC00300)

Pathways:
Alanine, aspartate and glutamate metabolism (map00250)
Metabolic pathways (map01100)

Enzymes:
aspartoacylase (EC 3.5.1.15)

Orthologs:
aspartoacylase (ASPA, aspA, K01437): human ASPA, ACY3

Cross-references:
RHEA: 59411
